EC 6.5.1.6: DNA ligase (ATP or NAD+) (BRENDA)

Protein in Thermococcus fumicolans: lig (Q9HH07) [Rolland 2004]
Reaction and mechanism in Thermococcus fumicolans: ATP + (deoxyribonucleotide)n-3'-hydroxyl + 5'-phospho-(deoxyribonucleotide)m = (deoxyribonucleotide)n+m + AMP + beta-nicotinamide D-nucleotide ((2)) [Rolland 2004]; ATP + (deoxyribonucleotide)n-3'-hydroxyl + 5'-phospho-(deoxyribonucleotide)m = (deoxyribonucleotide)n+m + AMP + diphosphate ((1)) [Rolland 2004]
Substrates and products in Thermococcus fumicolans: ATP + (deoxyribonucleotide)n + (deoxyribonucleotide)m -> AMP + diphosphate + (deoxyribonucleotide)n+m (the enzyme displays nick joining and blunt-end ligation activity using either ATP or NAD+, as a cofactor) [Rolland 2004]; NAD+ + (deoxyribonucleotide)n + (deoxyribonucleotide)m -> AMP + beta-nicotinamide D-ribonucleotide + (deoxyribonucleotide)n+m (the enzyme displays nick joining and blunt-end ligation activity using either ATP or NAD+, as a cofactor) [Rolland 2004]
Metals and ions in Thermococcus fumicolans: K+ (the enzyme does not require monovalent cations to be active. 2 mM KCl or up to 5 mM of NaCl increase its activity up to 70%. Higher concentrations of these cations are inhibitory, but the enzyme still retains 50% activity with 100 mM NaCl or 100 mM KCl) [Rolland 2004]; Mg2+ (strongly dependent on the MgCl2. While optimal activity is obtained with 2 mM, it is almost totally inhibited with 10 mM MgCl2) [Rolland 2004]; Na+ (the enzyme does not require monovalent cations to be active. 2 mM KCl or up to 5 mM of NaCl increase its activity up to 70%. Higher concentrations of these cations are inhibitory, but the enzyme still retains 50% activity with 100 mM NaCl or 100 mM KCl) [Rolland 2004]
Inhibitors (-) in Thermococcus fumicolans: Mg2+ (while optimal activity is obtained with 2 mM, it is almost totally inhibited with 10 mM MgCl2) [Rolland 2004]
KM in Thermococcus fumicolans: 0.69 mM for NAD+ (pH 6.5, 55°C) [Rolland 2004]; 1.16 mM for ATP (pH 6.5, 55°C) [Rolland 2004]
pH optimum in Thermococcus fumicolans: 7 [Rolland 2004]
pH range in Thermococcus fumicolans: 6.5 (about 80% of maximal activity, pH 7.0: optimum, pH 7.5: about 10% of maximal activity) [Rolland 2004]
Temperature optimum in Thermococcus fumicolans: 65 °C [Rolland 2004]
Temperature range in Thermococcus fumicolans: 40-80 °C (40°C: 50% of maximal activity, 80°C: about 50% of maximal activity) [Rolland 2004]
Thermal stability in Thermococcus fumicolans: 80 °C (3 h, stable) [Rolland 2004]; 90 °C (15 min, 50% loss of activity) [Rolland 2004]
Cloning in Thermococcus fumicolans: expressed in Escherichia coli BL21(DE3) pLysS [Rolland 2004]
Names used in Thermococcus fumicolans: Tfu DNA ligase [Rolland 2004]

Protein in Thermococcus onnurineus: lig (Q2Q452) [Kim 2006]
Substrates and products in Thermococcus onnurineus: ADP + (deoxyribonucleotide)n + (deoxyribonucleotide)m -> AMP + phosphate + (deoxyribonucleotide)n+m (about 10% of the activity compared to ATP) [Kim 2006]; ATP + (deoxyribonucleotide)n + (deoxyribonucleotide)m -> AMP + diphosphate + (deoxyribonucleotide)n+m (the enzyme displays nick joining and blunt-end ligation activity. ATP and NAD+ are comparably active) [Kim 2006]; GTP + (deoxyribonucleotide)n + (deoxyribonucleotide)m -> GMP + diphosphate + (deoxyribonucleotide)n+m (about 20% of the activity compared to ATP) [Kim 2006]; NAD+ + (deoxyribonucleotide)n + (deoxyribonucleotide)m -> AMP + beta-nicotinamide D-ribonucleotide + (deoxyribonucleotide)n+m (the enzyme displays nick joining and blunt-end ligation activity. ATP and NAD+ are comparably active) [Kim 2006]; TTP + (deoxyribonucleotide)n + (deoxyribonucleotide)m -> TMP + diphosphate + (deoxyribonucleotide)n+m (about 20% of the activity compared to ATP) [Kim 2006]; UTP + (deoxyribonucleotide)n + (deoxyribonucleotide)m -> UMP + diphosphate + (deoxyribonucleotide)n+m (about 15% of the activity compared to ATP) [Kim 2006]
Metals and ions in Thermococcus onnurineus: Mg2+ (1 mM, 2.5fold stimulation) [Kim 2006]; Zn2+ (1 mM, 1.5 fold stimulation) [Kim 2006]
Inhibitors (-) in Thermococcus onnurineus: Ca2+ (1 mM, about 25% loss of activity) [Kim 2006]; Mn2+ (1 mM, about 50% loss of activity) [Kim 2006]; Ni2+ (1 mM, about 70% loss of activity) [Kim 2006]
Subunits in Thermococcus onnurineus: x * 63000, SDS-PAGE [Kim 2006]
Molecular weight in Thermococcus onnurineus: 63000 Da (x * 63000, SDS-PAGE) [Kim 2006]
pH optimum in Thermococcus onnurineus: 7.5 [Kim 2006]; 8 (assay at) [Kim 2006]
pH range in Thermococcus onnurineus: 7-9 (pH 7.0: about 60% of maximal activity, pH 9.0: about 70% of maximal activity) [Kim 2006]
Temperature optimum in Thermococcus onnurineus: 80 °C [Kim 2006]
Temperature range in Thermococcus onnurineus: 65-90 °C (65°C: about 50% of maximal activity, 90°C: about 95% of maximal activity) [Kim 2006]

References:
[Rolland 2004] Rolland, J.L.; Gueguen, Y.; Persillon, C.; Masson, J.M.; Dietrich, J. Characterization of a thermophilic DNA ligase from the archaeon Thermococcus fumicolans (2004), FEMS Microbiol. Lett., 236, 267-273.
[Kim 2006] Kim, Y.J.; Lee, H.S.; Bae, S.S.; Jeon, J.H.; Yang, S.H.; Lim, J.K.; Kang, S.G.; Kwon, S.T.; Lee, J.H. Cloning, expression, and characterization of a DNA ligase from a hyperthermophilic archaeon Thermococcus sp. (2006), Biotechnol. Lett., 28, 401-407.